zymosterol biosynthesis
Organism: Saccharomyces cerevisiae S288C
Type: Gene Ontology causal activity model

Activities in causal order:
1. sterol 14-demethylase activity, enabled by ERG11 [GO_REF:0000123]
   hydron + dioxygen + lanosterol + NADPH(4-) => water + formate + 4,4-dimethyl-5alpha-cholesta-8,14,24-trien-3beta-ol + NADP(3-) [GO_REF:0000123]
   occurs in: cytosol [GO_REF:0000123]
   part of: zymosterol biosynthetic process [GO_REF:0000123]
2. Delta14-sterol reductase activity, enabled by ERG24 [GO_REF:0000123]
   hydron + 4,4-dimethyl-5alpha-cholesta-8,14,24-trien-3beta-ol + NADPH(4-) => 14-demethyllanosterol + NADP(3-) [GO_REF:0000123]
   occurs in: cytosol [GO_REF:0000123]
   part of: zymosterol biosynthetic process [GO_REF:0000123]
3. C-4 methylsterol oxidase activity, enabled by ERG25 [GO_REF:0000123]
   NAD(P)H + dioxygen + 14-demethyllanosterol => NAD(P)(+) + water + 4alpha-hydroxymethyl-4beta-methylzymosterol [GO_REF:0000123]
   occurs in: cytosol [GO_REF:0000123]
   part of: zymosterol biosynthetic process [GO_REF:0000123]
4. C-4 methylsterol oxidase activity, enabled by ERG25 [GO_REF:0000123]
   NAD(P)H + dioxygen + 4alpha-hydroxymethyl-4beta-methylzymosterol => NAD(P)(+) + water + 4beta-methylzymosterol-4-carbaldehyde [GO_REF:0000123]
   occurs in: cytosol [GO_REF:0000123]
   part of: zymosterol biosynthetic process [GO_REF:0000123]
   is causally upstream of step 4 (ERG25 C-4 methylsterol oxidase activity) [GO_REF:0000123]
5. C-4 methylsterol oxidase activity, enabled by ERG25 [GO_REF:0000123]
   NAD(P)H + dioxygen + 4beta-methylzymosterol-4-carbaldehyde => NAD(P)(+) + water + 4beta-methylzymosterol-4alpha-carboxylate [GO_REF:0000123]
   occurs in: cytosol [GO_REF:0000123]
   part of: zymosterol biosynthetic process [GO_REF:0000123]
6. 3-beta-hydroxysteroid dehydrogenase [NAD(P)+]/C4-decarboxylase activity, enabled by ERG26 [GO_REF:0000123]
   NAD(P)(+) + 4beta-methylzymosterol-4alpha-carboxylate => NAD(P)H + 3-dehydro-4alpha-methylzymosterol + carbon dioxide [GO_REF:0000123]
   occurs in: cytosol [GO_REF:0000123]
   part of: zymosterol biosynthetic process [GO_REF:0000123]
7. 3-beta-hydroxysteroid 3-dehydrogenase (NADP+) activity, enabled by ERG27 [GO_REF:0000123]
   3-dehydro-4alpha-methylzymosterol + hydron + NADPH(4-) => 4alpha-methylzymosterol + NADP(3-) [GO_REF:0000123]
   occurs in: cytosol [GO_REF:0000123]
   part of: zymosterol biosynthetic process [GO_REF:0000123]
8. C-4 methylsterol oxidase activity, enabled by ERG25 [GO_REF:0000123]
   NAD(P)H + dioxygen + 4alpha-methylzymosterol => NAD(P)(+) + 4alpha-hydroxymethylzymosterol + water [GO_REF:0000123]
   occurs in: cytosol [GO_REF:0000123]
   part of: zymosterol biosynthetic process [GO_REF:0000123]
9. C-4 methylsterol oxidase activity, enabled by ERG25 [GO_REF:0000123]
   NAD(P)H + 4alpha-hydroxymethylzymosterol + dioxygen => NAD(P)(+) + 4alpha-formylzymosterol + water [GO_REF:0000123]
   occurs in: cytosol [GO_REF:0000123]
   part of: zymosterol biosynthetic process [GO_REF:0000123]
10. C-4 methylsterol oxidase activity, enabled by ERG25 [GO_REF:0000123]
   NAD(P)H + 4alpha-formylzymosterol + dioxygen => NAD(P)(+) + 4alpha-carboxyzymosterol(1-) + water [GO_REF:0000123]
   occurs in: cytosol [GO_REF:0000123]
   part of: zymosterol biosynthetic process [GO_REF:0000123]
11. 3-beta-hydroxysteroid dehydrogenase [NAD(P)+]/C4-decarboxylase activity, enabled by ERG26 [GO_REF:0000123]
   NAD(P)(+) + 4alpha-carboxyzymosterol(1-) => NAD(P)H + carbon dioxide + zymosterone [GO_REF:0000123]
   occurs in: cytosol [GO_REF:0000123]
   part of: zymosterol biosynthetic process [GO_REF:0000123]
12. 3-beta-hydroxysteroid 3-dehydrogenase (NADP+) activity, enabled by ERG27 [GO_REF:0000123]
   hydron + zymosterone + NADPH(4-) => zymosterol + NADP(3-) [GO_REF:0000123]
   occurs in: cytosol [GO_REF:0000123]
   part of: zymosterol biosynthetic process [GO_REF:0000123]

Gene products: ERG11, ERG24, ERG25, ERG26, ERG27